Organism: Escherichia coli (strain SMS-3-5 / SECEC)

Sub-pathway: L-tryptophan from chorismate
Step 5 of 5: Tryptophan synthase alpha chain, gene trpA (EcSMS35_1872), UniProt B1LH32, EC 4.2.1.20
  (1S,2R)-1-C-(indol-3-yl)glycerol 3-phosphate + L-serine = D-glyceraldehyde 3-phosphate + L-tryptophan + H2O [RHEA:10532]
  Evidence for the pathway: by sequence model
Step 5 of 5: Tryptophan synthase beta chain, gene trpB (EcSMS35_1871), UniProt B1LH31, EC 4.2.1.20
  (1S,2R)-1-C-(indol-3-yl)glycerol 3-phosphate + L-serine = D-glyceraldehyde 3-phosphate + L-tryptophan + H2O [RHEA:10532]
  Cofactors: pyridoxal 5'-phosphate
  Function: The beta subunit is responsible for the synthesis of L-tryptophan from indole and L-serine.
  Evidence for the pathway: by sequence model

Pathway: L-tryptophan biosynthesis (amino-acid biosynthesis) in Escherichia coli (strain SMS-3-5 / SECEC).
